L-tryptophan biosynthesis in Cenarchaeum symbiosum (strain A)

Class: Amino-acid biosynthesis

Sub-pathway: L-tryptophan from chorismate
Step 2 of 5: Anthranilate phosphoribosyltransferase, gene trpD (CENSYa_1278), UniProt A0RX34, EC 2.4.2.18
  N-(5-phospho-beta-D-ribosyl)anthranilate + diphosphate = 5-phospho-alpha-D-ribose 1-diphosphate + anthranilate [RHEA:11768]
  Cofactors: Mg(2+)
  Evidence for the pathway: by sequence model
